Methylmalonic acidemia and hyperhomocysteinemia, cblX type
KEGG disease H02222
Category: Inherited metabolic disorder

Methylmalonic acidemia and hyperhomocysteinemia (MAHC) cblX type is X-linked form of combined methylmalonic acidemia and hyperhomocysteinemia. The clinical symptoms are similar to MAHC cblC type, that is caused by mutations in MMACHC gene. They can feature neurologic, renal, cardiac, hematologic, and ophthalmologic manifestations. MAHC cblX type is caused by mutations in transcriptional coregulator HCFC1. Functional analysis implicated HCFC1 in transcriptional regulation of MMACHC.

[Genes]
* HCFC1 (host cell factor C1)

[Pathways]
* Cobalamin transport and metabolism (hsa04980)

[Networks]
* Epigenetic regulation by Polycomb complexes (nt06523)
* Cobalamin transport and metabolism (nt06538)

[Parent group]
* X-linked syndromic intellectual developmental disorder
* Methylmalonic aciduria and homocystinuria
* Methylmalonic aciduria
* Secondary hyperammonemia

[Classification]
* Human diseases in ICD-11 classification > 05 Endocrine, nutritional or metabolic diseases > Metabolic disorders > Inborn errors of metabolism > 5C50  Inborn errors of amino acid or other organic acid metabolism
* Pathway-based classification of diseases > Cofactor/vitamin metabolism > nt06538  Cobalamin transport and metabolism
* Pathway-based classification of diseases > Replication, repair and transcription > nt06523  Epigenetic regulation by Polycomb complexes

[Cross-references]
* ICD-11: 5C50.E0
* MeSH: C563136
* OMIM: 309541

[References]
* Yu HC et al. An X-linked cobalamin disorder caused by mutations in transcriptional coregulator HCFC1. Am J Hum Genet 93:506-14 (2013) doi:10.1016/j.ajhg.2013.07.022
* Huang L et al. A noncoding, regulatory mutation implicates HCFC1 in nonsyndromic intellectual disability. Am J Hum Genet 91:694-702 (2012) doi:10.1016/j.ajhg.2012.08.011
